MNXR168189: serine--tRNA ligase

Reaction: tRNA(Sec) + ATP + L-serine = L-seryl-tRNA(Sec) + diphosphate + AMP
Not balanced or not checked.
Compounds:
- tRNA(Sec) (MNXM1089925; rheaG:10128)
- ATP (MNXM3; chebi:30616), C10H12N5O13P3, charge -4, SMILES NC1=NC=NC2=C1N=CN2[C@@H]1O[C@H](COP(=O)([O-])OP(=O)([O-])OP(=O)([O-])[O-])[C@@H](O)[C@H]1O
- L-serine (MNXM737787; chebi:33384), C3H7NO3, charge 0, SMILES [NH3+][C@@H](CO)C(=O)[O-]
- L-seryl-tRNA(Sec) (MNXM1091305; rheaG:9742)
- diphosphate (MNXM11; chebi:33019), HO7P2, charge -3, SMILES [H]OP(=O)([O-])OP(=O)([O-])[O-]
- AMP (MNXM728294; chebi:456215), C10H12N5O7P, charge -2, SMILES NC1=NC=NC2=C1N=CN2[C@@H]1O[C@H](COP(=O)([O-])[O-])[C@@H](O)[C@H]1O
EC numbers: 6.1.1.11 (serine--tRNA ligase)

The same reaction in each source database:
- Rhea 42580: tRNA(Sec) + L-serine + ATP = L-seryl-tRNA(Sec) + AMP + diphosphate + H(+)
